Hspa8 (MGI:MGI:105384)
Organism: Mus musculus
Type: Gene Ontology causal activity model

Annotated activities:
- Hspa8 has ATP hydrolysis activity [direct assay, sequence orthology: GO_REF:0000008, PMID 12588994]
- Hspa8 acts causally upstream of or within protein-containing complex disassembly [sequence orthology: GO_REF:0000008]
- Hspa8 acts causally upstream of or within protein folding [direct assay, genetic interaction: PMID 12588994, PMID 14644449]
- Hspa8 acts causally upstream of or within chaperone-mediated autophagy [sequence orthology: GO_REF:0000008]
- Hspa8 acts causally upstream of or within clathrin coat disassembly [genetic interaction: PMID 20160091]
- Hspa8 acts causally upstream of or within positive regulation of mRNA splicing, via spliceosome [mutant phenotype: PMID 23636947]
- Hspa8 acts causally upstream of or within regulation of cell cycle [direct assay: PMID 12588994]
- Hspa8 has protein binding; input Nr4a2; occurs in brain [physical interaction: PMID 18346207]
- Hspa8 has protein binding; input Rabl2; occurs in testis [physical interaction: PMID 23055941]
- Hspa8 has protein binding; input Cdk4 [physical interaction: PMID 12588994]
- Hspa8 has protein binding; input Bag3 [physical interaction: PMID 20060297]
- Hspa8 has protein binding; input Cdkn1a [physical interaction: PMID 12588994]
- Hspa8 has protein binding; input Lalba [physical interaction: PMID 14644449]
- Hspa8 has protein binding; input Ccnd1 [physical interaction: PMID 12588994]
- Hspa8 has protein binding; input Efhd2 [physical interaction: PMID 18346207]
- Hspa8 has protein folding chaperone; input Ccnd1 [physical interaction: PMID 12588994]
- Hspa8 has protein folding chaperone; input Cdk4 [physical interaction: PMID 12588994]
Other statements:
- Hspa8 (located in cytosol (part of Purkinje cell)) [direct assay: PMID 16906134]
- Hspa8 (located in extracellular exosome (part of reticulocyte)) [direct assay: PMID 19724054]
- Hspa8 (located in intracellular anatomical structure (part of central nervous system)) [direct assay: PMID 9122205]
- Hspa8 (located in lysosomal matrix) [sequence orthology: GO_REF:0000008]
- Hspa8 (located in lysosomal membrane) [sequence orthology: GO_REF:0000008]
- Hspa8 (located in perinuclear region of cytoplasm) [direct assay: PMID 14627652]